EWSR1 (Ewing sarcoma breakpoint region 1)
Signalling relations curated in SPIKE. Organism: Homo sapiens.

- Member of: Drosha (large) (complex)
- Upstream: ATR regulates (effect not stated) EWSR1 by phosphorylation. QIN [Mu 2007, PMID 17478428]
- Interacts with: PXN (IP) [PMID 16713569]; RAD23A (IP) [PMID 16189514, 16713569]; BTK (IP) [PMID 16713569]; PRKAB1 (Y2H) [PMID 17145710, 17353931]; BARD1 (IP) [PMID 16713569]; RPS15A (IP) [PMID 16189514, 16713569]; DYNLL2 (IP) [PMID 16189514, 16713569]; PCP2 (Y2H) [PMID 16189514]; RPL31 (IP) [PMID 16189514, 16713569]; CPSF6 (IP) [PMID 16189514, 16713569]; ILK (Y2H) [PMID 17145710, 17353931]; STK24 (Y2H) [PMID 17145710]; NDRG1 (Y2H) [PMID 17145710, 17220478]; HSPA2 (IP) [PMID 16713569]; POU4F1 (IP) [PMID 16713569]; HMGA1 (IP) [PMID 16189514, 16713569]; PLSCR1 (IP) [PMID 16189514, 16713569]; STARD13 (Y2H) [PMID 16189514]; ZNF165 (IP) [PMID 16189514, 16713569]; USP7 (IP) [PMID 16713569]; LILRA3 (IP) [PMID 16189514, 16713569]; KRR1 (IP) [PMID 16189514, 16713569]; RASSF1 (Y2H) [PMID 18347058]; WBP4 [PMID 16055720]; HBP1 (IP) [PMID 16713569]
- Interacts with: SF1 (IP) [PMID 16713569]; SELENOI (Y2H) [PMID 16189514]; KHDRBS2 (IP) [PMID 16189514, 16713569]; SSBP2 (IP) [PMID 16189514, 16713569]; GSK3B (Y2H) [PMID 17145710, 17353931]; RNF183 (IP) [PMID 16189514, 16713569]; STRAP [PMID 17108118]; PHB2 (Y2H) [PMID 17145710]; C11orf16 (IP) [PMID 16713569]; CREBBP (IP) [PMID 16713569]; WDR37 (IP) [PMID 16189514, 16713569]; AGT (IP) [PMID 16189514, 16713569]; NSUN4 (IP) [PMID 16189514, 16713569]; WWP1 (IP) [PMID 16189514, 16713569]; WWP2 (IP) [PMID 16189514, 16713569]; CMC4 (Y2H) [PMID 16189514]; FAS (Y2H) [PMID 16189514]; RAB37 (IP) [PMID 16189514, 16713569]; CD177 (Y2H) [PMID 16189514, 17145710]; SERP2 (Y2H) [PMID 16189514, 17145710]; SMNDC1 (Y2H) [PMID 17145710, 17353931]; NBPF3 (Y2H) [PMID 16189514, 17145710]; MYOZ2 (IP) [PMID 16189514, 16713569]; SLC22A24 (Y2H) [PMID 16189514]; ZDHHC3 (IP) [PMID 16189514, 16713569]
- Interacts with: PCBP1 (IP) [PMID 16713569]; MOB2 (Y2H) [PMID 16189514]; RHOXF2 (Y2H) [PMID 16189514]; MRPS18B (IP) [PMID 16189514, 16713569]; CNST (Y2H) [PMID 16189514, 17145710]; RALYL (Y2H) [PMID 16189514]; MNS1 (Y2H) [PMID 16189514, 17145710]; BNIP3L (IP) [PMID 16189514, 16713569]; VPS72 (IP) [PMID 16189514, 16713569]; CETP (IP) [PMID 16713569]; TLN1 (IP) [PMID 16713569]; RMND5B (Y2H) [PMID 16189514, 17145710]; CXADR (IP) [PMID 16189514, 16713569]; GPBP1L1 (Y2H) [PMID 16189514, 17145710]; TULP2 (IP) [PMID 16189514, 16713569]; ELF3 (Y2H) [PMID 17145710, 17353931]; FAM131C (Y2H) [PMID 16189514, 17145710]; PUF60 (IP) [PMID 17353931]; CCDC7 (IP) [PMID 16189514, 16713569]; NINL (Y2H) [PMID 16189514]; ELAVL3 (IP) [PMID 16189514, 16713569]; ARHGDIA (Y2H) [PMID 17145710, 17353931]; CPSF7 (IP) [PMID 16189514, 16713569]; EIF2AK4 (Y2H) [PMID 16189514, 17145710]; DFFA (IP) [PMID 16189514, 16713569]
- Interacts with: DNAJB3P (Y2H) [PMID 16189514]; NDUFB1 (IP) [PMID 16189514, 16713569]; NDUFV1 (IP) [PMID 16189514, 16713569]; TRIM13 (Y2H) [PMID 16189514]; MYL6 (IP) [PMID 16189514, 16713569]; SALL2 (IP) [PMID 16189514, 16713569]; BAD (IP) [PMID 16189514, 16713569]; CD2BP2 (Y2H) [PMID 17145710, 17353931]; NPPB (IP) [PMID 16189514, 16713569]; SLC1A1 (IP) [PMID 16189514, 16713569]; RBPMS (IP) [PMID 16189514, 16713569]; MSC (IP) [PMID 16189514, 16713569]; MAPK1IP1L (IP) [PMID 16189514, 16713569]; SNRPC (IP) [PMID 16713569]; CEACAM5 (IP) [PMID 16189514, 16713569]; ACTL6A (IP) [PMID 16189514, 16713569]; TRIM37 (IP) [PMID 16189514, 16713569]; MVK (IP) [PMID 16189514, 16713569]; MYO1F (IP) [PMID 16189514, 16713569]; ERCC5 (IP) [PMID 16713569]; TPGS2 (Y2H) [PMID 16189514, 17145710]; HERPUD1 (IP) [PMID 16189514, 16713569]; TAF1 (IP) [PMID 16713569]; MTCP1 (IP) [PMID 16189514, 16713569]; SIL1 (IP) [PMID 17353931]
- Interacts with: GNPDA1 (IP) [PMID 16189514, 16713569]; PTK2B (IP) [PMID 16713569]; FASN (IP) [PMID 16713569]; MDFI (IP) [PMID 16189514, 16713569]; MATK (IP) [PMID 16189514, 16713569]; MAGEA11 (IP) [PMID 16189514, 16713569]; TSPAN3 (IP) [PMID 16189514, 16713569]; ATXN3 (IP) [PMID 16713569]; PDHX (IP) [PMID 16189514, 16713569]; CCDC91 (Y2H) [PMID 16189514, 17145710]; TMSB4Y (IP) [PMID 16189514, 16713569]; CFDP1 (IP) [PMID 16189514, 16713569]; CUEDC2 (IP) [PMID 16189514, 16713569]; SUV39H2 (IP) [PMID 16189514, 16713569]; KCNMB1 (IP) [PMID 16189514, 16713569]; KEL (IP) [PMID 16189514, 16713569]; ELAVL4 (IP) [PMID 16189514, 16713569]; PRTFDC1 (IP) [PMID 16189514, 16713569]; SMAD1 (IP) [PMID 16713569]; SMAD4 (IP) [PMID 16189514, 16713569]; TRPV5 (IP) [PMID 16189514, 16713569]; ATN1 (IP) [PMID 16713569]; YY1AP1 (IP) [PMID 16189514, 16713569]; DMRTB1 (IP) [PMID 16189514, 16713569]; PRUNE2 (Y2H) [PMID 16189514, 17145710]
- Interacts with: NTNG2 (IP) [PMID 16189514, 16713569]; RASL11B (IP) [PMID 16189514, 16713569]; MTMR9 (IP) [PMID 16189514, 16713569]; EIF1B (Y2H) [PMID 17145710]; PGLS (IP) [PMID 16189514, 16713569]; NLE1 (IP) [PMID 16713569]